Tabtoxinine-beta-lactam <=> Tabtoxinine-delta-lactam
KEGG reaction R10894

## Equation
Tabtoxinine-beta-lactam <=> Tabtoxinine-delta-lactam

## Compounds
Tabtoxinine-beta-lactam (C20918, C7H12N2O4)
Tabtoxinine-delta-lactam (C20920, C7H12N2O4)

## Substrate-product pairs
Tabtoxinine-beta-lactam / Tabtoxinine-delta-lactam (RC03304)

## Pathways
Monobactam biosynthesis (map00261)

## Comment
non-enzymatic isomerization
